# Erythrophleguine
KEGG compound C08682

Properties:
Formula: C25H39NO6
Exact mass: 449.2777
Mol weight: 449.5803

Classification:
Phytochemical compounds > Alkaloids > Alkaloids derived by amination reactions > Terpenoid alkaloids

Cross-references:
CAS: 4829-28-1
PubChem: 10875
ChEBI: 4848
KNApSAcK: C00001638
3DMET: B02327
NIKKAJI: J12.767A
